Hjurp (MGI:MGI:2685821)
GO-CAM causal activity model. Organism: Mus musculus.

Other statements:
- Hjurp (located in chromosome, centromeric region) [direct assay: PMID 22516971]